Reaction: H+ + NADPH + L-Glutamyl-tRNA(Glu) <-> H2O + NADP+ + tRNA(Glu) + (S)-4-Amino-5-oxopentanoate (SABIO-RK)